Pathway figure: Key anti-obesity strategies and pharmacological agents
Paper: Polymeric carriers for controlled drug delivery in obesity treatment. Di Huang, et al. Trends Endocrinol Metab. ;30(12):974-989. PMC6927547, F1
Possible Homo sapiens genes, matched automatically to the figure's text: ADRB3, JAK2, STAT3, RBPJ, HEY, UCP1, PRDM16

Caption: Key anti-obesity strategies and pharmacological agents. Reduced energy intake can be achieved through A) appetite suppression: leptin secreted by adipocytes penetrates across BBB and binds to neurons in the hypothalamus. JAK-STAT signaling has been identified as a key pathway involved in activation of leptin receptor in the hypothalamus. Upon activation of leptin pathway, synthesis of agouti-related neuropeptide and neuropeptide Y is inhibited, resulting in appetite suppression and decrease in food intake; and B) decrease in fat absorption: large dietary fat breaks down and feeds pool of dissolved monoglycerides and fatty acids. Once uptake by absorptive intestinal cells, they are packaged into chylomicrons and released into the lymphatic system. EGCG has previously shown to suppress fat absorption with possible mechanisms including modified surface transport barriers and altered intraluminal digestion as well as intestinal production of lipoproteins. On the other hand, strategies to increase energy expenditure include C) exercise mimetics such as AMPK and PPAR agonists that increase energy expenditure by muscle cells, which in turn release myokines to regulate adipose tissues; D) stimulation of thermogenesis by brown adipocytes, which can be achieved through activation of β3-adrenal receptor (Adrb3) that relays sympathetic nerve signal to activate brown adipocytes, or activation of intracellular cAMP, a downstream mediator Adrb3 signaling; and E) white to brown fat conversion (termed “browning”). For example, activation of Notch signaling leads to the release of Notch intracellular domain (NICD) via γ-secretase-mediated proteolytic cleavage. NICD translocates to the nucleus where it binds RBPJ transcriptional complex to activate the transcription of HES and HEY family genes. HES directly binds to the promoter regions of PRDM16 and PGC1α to inhibit beige adipogenesis. Since the proteolytic cleavage of NICD is necessary for activation of Notch signaling, pharmacological blocking using a γ-secretase inhibitor DBZ inhibits Notch signaling transduction and promotes browning of white adipocytes. This figure was created using BioRender (https://biorender.com/).
